MRPL51: pathway-derived functional interactions
Reactome functional interaction network. Organism: Homo sapiens.

- MRPL51 is acted on by [catalysis, same complex, shared input] AURKAIP1, CHCHD1, DAP3, ERAL1, KGD4, MRPS10, MRPS11, MRPS12, MRPS14, MRPS15, MRPS16, MRPS17, MRPS18A, MRPS18B, MRPS18C, MRPS2, MRPS21, MRPS22, MRPS23, MRPS24, MRPS25, MRPS26, MRPS27, MRPS28, MRPS30, MRPS31, MRPS33, MRPS34, MRPS35, MRPS5, MRPS6, MRPS7, MRPS9, PTCD3.
- MRPL51 is acted on by [catalysis, shared input] MTIF2, MTIF3.
- MRPL51 is functionally linked, without direction, to [same complex, shared input] GFM1, GFM2, MRPL58, MRRF, MTRF1L, TUFM.
- MRPL51 is functionally linked, without direction, to [same complex] GADD45GIP1, MRPL1, MRPL10, MRPL11, MRPL12, MRPL13, MRPL14, MRPL15, MRPL16, MRPL17, MRPL18, MRPL19, MRPL2, MRPL20, MRPL21, MRPL22, MRPL23, MRPL24, MRPL27, MRPL28, MRPL3, MRPL30, MRPL32, MRPL33, MRPL34, MRPL35, MRPL36, MRPL37, MRPL38, MRPL39, MRPL4, MRPL40, MRPL41, MRPL42, MRPL43, MRPL44, MRPL45, MRPL46, MRPL47, MRPL48, MRPL49, MRPL50, MRPL52, MRPL53, MRPL54, MRPL55, MRPL57, MRPL9, OXA1L.